EC 1.15.1.1: superoxide dismutase (BRENDA) (part 14 of 36)
Reaction: 2 superoxide + 2 H+ = O2 + H2O2

Inhibitors (-) (continued):
- SDS 60% inhibition of Mn-reconstituted wild-type enzyme at 1%, and 40% inhibition of the Mn-reconstituted N-terminal domain; Aeropyrum pernix [Li 2017]
- Sodium azide; Thermomyces lanuginosus, Bacillus sp. (in: Bacteria) [Li 2005a, Areekit 2011]
- Sodium azide (32% inhibition); Solanum lycopersicum [Kumar 2004]
- Sodium azide (33% inhibition); Psidium guajava [Sivaprakasam 2004]
- Sodium azide (50% inhibition of the Fe-reconstituted enzyme at 41 mM. Sodium azide does not inhibit the Mn-reconstituted superoxide dismutase even at concentrations up to 400 mM); Aeropyrum pernix [Yamano 1999b]
- Sodium cyanide; Perkinsus marinus [Ahmed 2003]
- Sodium cyanide (36% inhibition); Psidium guajava [Sivaprakasam 2004]
- Sodium diethyldithiocarbamate (complete inhibition above 0.1 mM); Curcuma longa [Kochhar 2008]
- Sodium dodecyl sulfate; Phanerodontia chrysosporium [Oeztuerk 1999]
- Sodium dodecyl sulfate (1%, complete inhibition); Chersonesometrus fulvipes [Ramanaiah 1992]
- Sodium dodecyl sulfate (2% w/v, Cu,Zn-SOD and EC-SOD); Homo sapiens [Marklund 1984]
- sodium dodecylsulfate (2 mM, 34% inhibition); Radix lethospermi [Haddad 2005]
- sodium dodecylsulfate (up to 67% inhibition); Nicotiana tabacum [Sheng 2004]
- Sodium fluoride (inhibits both the Mn- and Fe-reconstituted enzyme. The concentrations of sodium fluoride causing 50% inhibition of the Mn- and Fe reconstituted enzymes are 89 and 13 mM, respectively); Aeropyrum pernix [Yamano 1999b]
- sulfate; Nostoc sp. [Regelsberger 2004]
- tetrathiomolybdate (i.e. ATN-224, choline salt, inhibition leads to antiangiogenic and antitumour effects); Mus musculus [Donate 2008]
- thiocyanate; Nostoc sp. [Regelsberger 2004]
- Tiron; Rattus norvegicus [Inarrea 2011]
- trichloromethane-ethanol; Panax ginseng [Li 2010a]
- Triton X-100; Geobacillus sp. [Zhu 2013]
- Triton X-100 (70% inhibition); Rhodotorula mucilaginosa [Kan 2017]
- Tween 20; Geobacillus sp. [Zhu 2013]
- Tween-80 (70% inhibition); Rhodotorula mucilaginosa [Kan 2017]
- Urea; Panax ginseng, Geobacillus sp., Rhodotorula mucilaginosa [Li 2010a, Zhu 2013, Kan 2017]
- Urea (8 M, slight inhibition); Jatropha curcas [Chao 2013]
- Urea (Mn-SOD, 90% inhibition at 6 M); Chersonesometrus fulvipes [Ramanaiah 1992]
- Zn2+ (12% inhibition at 5 mM); Stemona tuberosa [Niyomploy 2014]
- Zn2+ (inhibitory at 1 mM); Geobacillus sp. [Zhu 2013]
- Zn2+ (inhibits at 1 mM); Geobacillus sp. EPT3 [Zhu 2014]
- Zn2+ (strong inhibition at 1.0-5.0 mM); Stemona tuberosa [Niyomploy 2013]
- ZnCl2 (10 mM); Macrobrachium nipponense [Yao 2004]
- ZnCl2 (slight inhibition at 1 mM); Kluyveromyces marxianus [Nedeva 2009]

Ki:
- 0.06 mM for O2- (mutant C140S/Q143A, pH 9.0, 25°C); Homo sapiens [Chockalingam 2006]
- 20 mM for perchlorate; Escherichia coli [Cass 1985]

IC50:
- 0.00029 mM for Mn(Phimp)2; Homo sapiens [Ghosh 2009]
- 0.00039 mM for Mn(Phimp)2(ClO4); Homo sapiens [Ghosh 2009]
- 0.00076 mM for Mn(Me-Phimp)2(ClO4); Homo sapiens [Ghosh 2009]
- 0.00112 mM for Mn(N-Phimp)2(ClO4); Homo sapiens [Ghosh 2009]
- 0.04 mM for Sodium diethyldithiocarbamate; Curcuma longa [Kochhar 2008]

KM:
- Michaelis-Menten kinetics, and thermodynamics; Avicennia marina [Zeinali 2017]
- MichaelisMenten and LineweaverBurk kinetics; Curcuma aromatica [Kumar 2014]
- evaluation of catalytic rate constant as a function of ionic strength and copper and zinc content. rate constant increases with ionic strength up to 1500000000 per M and s at an ionic strength of 15 mM, and decreases thereafter; Bos taurus [Michel 2005]
- infection with pathogen Puccinia striiformis f.sp. tritici alters the kinetic properties of the cell wall enzyme, kinetics of enzymes from infected and uninfected leaaves with pyrogallol, overview; Triticum aestivum [Asthir 2011]
- kinetics of recombinant wild-type and mutant enzymes; Homo sapiens [Zheng 2007]
- kinetics, overview; Stemona tuberosa [Niyomploy 2013]
- pH-dependence of KM-value reflects the inhibition of anion binding by ionized Y34; Escherichia coli [Miller 2005]
- rate constants and kinetic mechanism; Deinococcus radiodurans [Abreu 2008]
- rate constants and kinetics compared to other SODs from other species, overview; Saccharomyces cerevisiae [Barnese 2010]
- ratio kcat/Km per microM and s: wild-type, 800, mutant C140S, 800, mutant N73S, 470, mutant Q143A, 3.1, mutant N73S/Q143A, 13, mutant N73S/C140S/Q143A, 15; Homo sapiens [Chockalingam 2006]
- steady-state kinetics with artificial substrates, overview; Homo sapiens [Isarankura-Na-Ayudhya 2010]
- thermodynamics, dissociation constants, and kinetics of RNA binding by enzyme MnSOD at pH 6.0-7.5; Escherichia coli [Smolik 2014]
- typical Michaelis-Menten kinetics; Deschampsia antarctica [Rojas-Contreras 2015]
- 0.0016 mM for riboflavin; Solanum lycopersicum [Kumar 2004]
- 0.0115 mM for superoxide (pH 8.2, 22°C); Avicennia marina [Zeinali 2017]
- 0.025 mM for Nitro blue tetrazolium; Solanum lycopersicum [Kumar 2004]
- 0.355 mM for O2-; Bos taurus [Rigo 1975]
- 15 mM for Nitro blue tetrazolium; Psidium guajava [Sivaprakasam 2004]
- 2.3 mM for riboflavin; Psidium guajava [Sivaprakasam 2004]

kcat:
- determination of catalytic rate constant by pulse irradiation and cytochrome c assay after addition of EDTA to eliminate excess copper. kcat Value is 2820000000 per M and s at low ionic strength and 1300000000 per M and s in presence of 50 mM phosphate, pH 7.8; Bos taurus [Goldstein 2006]
- 100000 s-1 for O2.-; Bos taurus [Rigo 1975]
- 107000 s-1 for superoxide (pH 8.2, 22°C); Avicennia marina [Zeinali 2017]
- 1100 s-1 for O2- (pH 7.5, 25°C, mutant Y34F with fluorinated Tyr-residues); Homo sapiens [Ren 2006]
- 3300 s-1 for O2- (pH 7.5, 25°C, mutant Y34F); Homo sapiens [Ren 2006]
- 40000 s-1 for O2- (pH 7.5, 25°C, wild-type); Homo sapiens [Ren 2006]
- 4600 s-1 for O2- (pH 7.5, 25°C, wild-type with fluorinated Tyr-residues); Homo sapiens [Ren 2006]

Specific activity:
- Cu/Zn-SOD activity in overexpressing cells from different culture conditions, overview; Kluyveromyces marxianus [Raimondi 2008]
- Fe-SOD and Mn-SOD activity in Flavobacteria; Flavobacterium sp., Planomicrobium okeanokoites, Empedobacter brevis, Myroides odoratus, Microbacterium maritypicum, Curtobacterium oceanosedimentum, Terrimonas ferruginea, Halomonas halmophila [Sanchez-Moreno 1989b]
- Mn-SOD, native and recombinant wild-type and mutants; Saccharomyces cerevisiae [Borders 1998]
- SOD activity profile after intravenous administration of Cu,Zn-SOD covalently linked to lecithin, measurement of serum and urinary PC-Cu,Zn-SOD concentrations after application of exogenous recombinant human isozyme to male and female humans, overview; Homo sapiens [Broeyer 2008]
- activities of the native metalloenzyme and isotopically enriched metalloenzyme containing two different metal isotopes, measurement of SOD inhibition of the autoxidation of pyrogallol, method development, overview; Bos taurus [Deitrich 2007]
- activity in egg white and yolk during storage, overveiw; Gallus gallus [Wawrzykowski 2011]
- activity of native enzyme and modified, fatty acid-conjugated enzyme, overview, coupled assay method using inhibition of the autooxidation of pyrogallol; Bos taurus [Zhan 2009]
- development of a 96-well-plate mircoassay for enzyme activity; Perkinsus marinus [Ahmed 2003]
- dimeric form shows 65% higher activity than monomeric form; Citrus limon [Lin 2002]
- enzyme activity in dogs with unilateral testicular tumor or unilateral cryptorchid testis, and with or without Sertoli cell tumor, seminoma and/or Leydig cell tumor, overview; Canis lupus familiaris [Kawakami 2007]
- modeling of kinetics; Geobacillus stearothermophilus [McAdam 1977a]
- native and recombinant, wild-type and restored enzyme, with Fe2+ and Mn2+; Sinorhizobium meliloti [Santos 1999]
- overview: superoxide dismutase assays; Homo sapiens, Bos taurus [Flohe 1984]
- purified native enzyme; Methylobacillus sp. [Seo 2007]
- recombinant EC-SOD; Homo sapiens [He 2002]
- specific activity is 14000 U per mg protein and mol Fe, and 10000 U per mg protein and mol Fe in presence of 2-mercaptoethanol. Specific activity shows little variation between 5°C and 25°C; Pseudoalteromonas haloplanktis [Castellano 2006]
- value of SOD activity is 163.4 U/g total protein in wet tissues; Cliona celata [Zeinali 2015]
- yeast Mn-SOD shows high activity compared to other species' enzymes; Saccharomyces cerevisiae [Barnese 2010]
- 1.2 µmol/min/mg (reconstituted Mn-SOD); Saccharolobus solfataricus [Yamano 1999a]
- 1.41 µmol/min/mg (purified Cu,Zn-SOD); Scedosporium apiospermum [Lima 2007]
- 10500 µmol/min/mg (purified native enzyme, pH 7.8, 25°C); Exiguobacterium sp. [Nonaka 2014]
- 10750 µmol/min/mg (purified SODIV); Trypanosoma cruzi [Mateo 2008]
- 11 µmol/min/mg (pH 8.0, apoprotein); Chloroflexus aurantiacus [Lancaster 2004]
- 113.8 µmol/min/mg (purified isozyme SODII); Triticum aestivum [Lai 2008]
- 115.8 µmol/min/mg (purified native enzyme); Thermochaetoides thermophila [Guo 2008]
- 11960 µmol/min/mg; Cordyceps militaris [Wang 2005a]
- 1204 µmol/min/mg (purified recombinant His-tagged enzyme, pH 7.8, 25°C); Geobacillus sp., Geobacillus sp. EPT3 [Zhu 2013, Zhu 2014]
- 1250 µmol/min/mg (purified recombinant His-tagged enzyme, pH 7.8, 37°C, substrate riboflavin); Curcuma aromatica [Kumar 2014]
- 127.4 µmol/min/mg (purified recombinant enzyme, pH 6.5, 60°C); Thermochaetoides thermophila [Wakadkar 2010]
- 12800 µmol/min/mg (purified recombinant SodA, 4°C, pH 6.0); Yersinia enterocolitica [Dhar 2013]
- 13960 µmol/min/mg (purified SODII); Trypanosoma cruzi [Mateo 2008]
- 1418 µmol/min/mg (purified recombinant enzyme, one unit of SOD activity is defined as the amount of enzyme required to inhibit the autooxidation of pyrogallol to 50%. pH 8.2, 37°C); Thermus thermophilus [Liu 2011]
- 150 µmol/min/mg (purified native enzyme); Thermoascus aurantiacus [Shijin 2007]
- 151.9 µmol/min/mg (purified recombinant enzyme, pH and temperature not specified in the publication); Jatropha curcas [Chao 2013]
- 1547 µmol/min/mg (purified recombinant enzyme, 0°C, pH 7.8); Caragana jubata [Kumar 2016]
- 160 µmol/min/mg (Fe2+-bound enzyme, pH not specified in the publication, 37°C); Aeropyrum pernix [Nakamura 2011]
- 17.3 µmol/min/mg (purified extracellular enzyme, pyrogallol autoxidation inhibition assay method); Saccharolobus solfataricus [Cannio 2000]
- 1700 µmol/min/mg (purified recombinant enzyme, pH 7.5, 25°C); Acidilobus saccharovorans [Slutskaya 2012]
- 17060 µmol/min/mg (pH 7.8, native protein); Cordyceps militaris [Wang 2005b]
- 1760 µmol/min/mg; Thermomyces lanuginosus [Li 2005a]
- 179 µmol/min/mg (purified isozyme SODI); Triticum aestivum [Lai 2008]
- 18.6 µmol/min/mg; Bacillus cereus [Wang 2007]
- 1853 µmol/min/mg (purified recombinant enzyme, in presence of Mn2+); Laternula elliptica [Park 2009]
- 1854.79 µmol/min/mg (purified recombinant enzyme, pH and temperature not specified in the publication); Miscanthus x giganteus [Zeng 2015]
- 1890 µmol/min/mg (25°C, pH 8.2); uncultured bacterium [He 2007]
- 1960 µmol/min/mg (purified native enzyme, pH and temperature not specified in the publication); Pyrobaculum calidifontis [Amo 2003]
- 1970 µmol/min/mg (recombinant Mn2+-reconstituted enzyme, pH and temperature not specified in the publication); Pyrobaculum calidifontis [Amo 2003]
- 20-40 µmol/min/mg (pH 7.8); Nostoc sp. [Regelsberger 2004]
- 20.1 µmol/min/mg (purified recombinant enzyme, in absence of Mn2+); Laternula elliptica [Park 2009]
- 2000 µmol/min/mg (pH 10.2, 25°C); Danio rerio [Ken 2003b]
- 2170 µmol/min/mg (purified recombinant enzyme, pH 6.5, 60°C); Thermochaetoides thermophila [Zhang 2011]
- 2200 µmol/min/mg (purified recombinant His-tagged enzyme, pH 6.0, 25°C); Sonneratia alba [Yang 2015]
- 228.19 µmol/min/mg (purified native enzyme, pH 7.0, 37°C); Sardinella aurita [Ben Khaled 2014]
- 230 µmol/min/mg (Fe2+-bound enzyme, pH not specified in the publication, 70°C); Aeropyrum pernix [Nakamura 2011]
- 2324 µmol/min/mg (purified recombinant enzyme); Thermoascus aurantiacus [Song 2009]
- 24400 µmol/min/mg (purified recombinant SodB, 4°C, pH 4.0); Yersinia enterocolitica [Dhar 2013]
- 2524 µmol/min/mg (purified native enzyme, pH 7.0, 25°C); Mycobacterium sp. [Nam 2011]
- 27.12 µmol/min/mg (purified recombinant His-tagged enzyme, pH 7.4, 25°C); Meretrix meretrix [Gao 2012]
- 27.5 µmol/min/mg (apoenzyme, pH not specified in the publication, 37°C); Aeropyrum pernix [Nakamura 2011]
- 2700 µmol/min/mg (Mn2+-bound enzyme, pH not specified in the publication, 70°C); Aeropyrum pernix [Nakamura 2011]
- 27270 µmol/min/mg (pH 7.8, recombinant protein); Cordyceps militaris [Wang 2005b]
- 2781 µmol/min/mg (pH 10.5, 25°C); Haliotis discus [Ekanayake 2006]
- 289 µmol/min/mg (pH 8.0, apoprotein reconstitued in presence of manganese and iron); Chloroflexus aurantiacus [Lancaster 2004]
- 2940 µmol/min/mg (purified Cu,Zn-SOD); Aspergillus niger [Dolashki 2008]
- 3000 µmol/min/mg (purified enzyme); Sulfolobus acidocaldarius [Knapp 1999]
- 31.24 µmol/min/mg (mitochondrial Mn-SOD); Humicola lutea [Krumova 2008]
- 31300 µmol/min/mg; Deinococcus radiophilus [Yun 2004]
- 3538 µmol/min/mg (pH 7.5, 37°C, recombinant enzyme); Bacillus sp. (in: Bacteria) [Areekit 2011]
- 3839 µmol/min/mg (pH 7.8); Metarhizium anisopliae [Tolfo Bittencourt 2004]
- 387 µmol/min/mg (purified mutant Y41F); Saccharolobus solfataricus [Gogliettino 2004]
- 39.64 µmol/min/mg (cytosolic Cu/Zn-SOD); Humicola lutea [Krumova 2008]
- 3970 µmol/min/mg (pH 7.8, 25°C); Methanobrevibacter arboriphilus [Brioukhanov 2006]
- 3980 µmol/min/mg (purified mutant H155Q); Saccharolobus solfataricus [Gogliettino 2004]
- 4.3 µmol/min/mg (reconstituted Mn-SOD mutant Y88F); Saccharolobus solfataricus [Yamano 1999a]
- 40.21 µmol/min/mg (mitochondrial Cu/Zn-SOD); Humicola lutea [Krumova 2008]
- 4000 µmol/min/mg (purified native isozyme SODII, pH and temperature not specified in the publication); Aspergillus glaucus [Abrashev 2016]
- 4200 µmol/min/mg (purified recombinant enzyme, pH and temperature not specified in the publication); Withania somnifera [Madanala 2011]
- 421 µmol/min/mg (pH 8.0, recombinant enzyme); Chloroflexus aurantiacus [Lancaster 2004]
- 43160 µmol/min/mg; Mizuhopecten yessoensis [Ikebuchi 2006]
- 434 µmol/min/mg (recombinant Fe2+-reconstituted enzyme, pH and temperature not specified in the publication); Pyrobaculum calidifontis [Amo 2003]

References:
[Cass 1985] Cass, A.E.G. Superoxide dismutases (1985), Top. Mol. Struct. Biol., 6, 121-156.
[Flohe 1984] Flohe, L.; Ítting, F. Superoxide dismutase assays (1984), Methods Enzymol., 105, 93-104.
[Sanchez-Moreno 1989b] Sanchez-Moreno, M.; Monteoliva-Sanchez, M.; Ramoz-Cormenzana, A.; Monteoliva, M. Superoxide dismutase in strains of the genus Flavobacterium: isolation and characterization (1989), Arch. Microbiol., 152, 407-410.
[Rigo 1975] Rigo, A.; Viglino, P.; Rotilio, G. Kinetic study of o2-dismutation by bovine superoxide dismutase. Evidence for saturation of the catalytic sites by O-2 (1975), Biochem. Biophys. Res. Commun., 63, 1013-1018.
[McAdam 1977a] McAdam, M.E.; Fox, R.A.; Lavelle, F.; Fielden, E.M. A pulse-radiolysis study of the manganese-containing superoxide dismutase from Bacillus stearothermophilus. A kinetic model for the enzyme action (1977), Biochem. J., 165, 71-79.
[Marklund 1984] Marklund, S.L. Properties of extracellular superoxide dismutase from human lung (1984), Biochem. J., 220, 269-272.
[Ramanaiah 1992] Ramanaiah, M.; Venkaiah, B. Characterization of superoxide dismutase from south indian scorpion venom (1992), Biochem. Int., 26, 113-123.
[He 2002] He, H.J.; Yuan, Q.S.; Yang, G.Z.; Wu, X.F. High-level expression of human extracellular superoxide dismutase in Escherichia coli and insect cells (2002), Protein Expr. Purif., 24, 13-17.
[Cannio 2000] Cannio, R.; D'Angelo, A.; Rossi, M.; Bartolucci, S. A superoxide dismutase from the archaeon Sulfolobus solfataricus is an extracellular enzyme and prevents the deactivation by superoxide of cell-bound proteins (2000), Eur. J. Biochem., 267, 235-243.
[Santos 1999] Santos, R.; Bocquet, S.; Puppo, A.; Touati, D. Characterization of an atypical superoxide dismutase from Sinorhizobium meliloti (1999), J. Bacteriol., 181, 4509-4516.
[Lin 2002] Lin, M.W.; Lin, M.T.; Lin, C.T. Copper/zinc-superoxide dismutase from lemon cDNA and enzyme stability (2002), J. Agric. Food Chem., 50, 7264-7270.
[Borders 1998] Borders, C.L., Jr.; Bjerrum, M.J.; Schirmer, M.A.; Oliver, S.G. Characterization of recombinant Saccharomyces cerevisiae manganese-containing superoxide dismutase and its H30A and K170R mutants expressed in Escherichia coli (1998), Biochemistry, 37, 11323-11331.
[Ahmed 2003] Ahmed, H.; Schott, E.J.; Gauthier, J.D.; Vasta, G.R. Superoxide dismutases from the oyster parasite Perkinsus marinus: purification, biochemical characterization, and development of a plate microassay for activity (2003), Anal. Biochem., 318, 132-141.
[Yao 2004] Yao, C.L.; Wang, A.L.; Wang, W.N.; Sun, R.Y. Purification and partial characterization of Mn superoxide dismutase from muscle tissue of the shrimp Macrobrachium nipponense (2004), Aquaculture, 241, 621-631.
[Yun 2004] Yun, Y.S.; Lee, Y.N. Purification and some properties of superoxide dismutase from Deinococcus radiophilus, the UV-resistant bacterium (2004), Extremophiles, 8, 237-242.
[Li 2005a] Li, D.C.; Gao, J.; Li, Y.L.; Lu, J. A thermostable manganese-containing superoxide dismutase from the thermophilic fungus Thermomyces lanuginosus (2005), Extremophiles, 9, 1-6.
[Lancaster 2004] Lancaster, V.L.; LoBrutto, R.; Selvaraj, F.M.; Blankenship, R.E. A cambialistic superoxide dismutase in the thermophilic photosynthetic bacterium Chloroflexus aurantiacus (2004), J. Bacteriol., 186, 3408-3414.
[Regelsberger 2004] Regelsberger, G.; Laaha, U.; Dietmann, D.; Ruker, F.; Canini, A.; Grilli-Caiola, M.; Furtmuller, P.G.; Jakopitsch, C.; Peschek, G.A.; Obinger, C. The iron superoxide dismutase from the filamentous cyanobacterium Nostoc PCC 7120. Localization, overexpression, and biochemical characterization (2004), J. Biol. Chem., 279, 44384-44393.
[Haddad 2005] Haddad, N.I.; Yuan, Q. Purification and some properties of Cu,Zn superoxide dismutase from Radix lethospermi seed, kind of Chinese traditional medicine (2005), J. Chromatogr. B, 818, 123-131.
[Kumar 2004] Kumar, S.; Dhillon, S.; Singh, D.; Singh, R. Partial purification and characterization of superoxide dismutase from tomato (Lycopersion esculentum) fruit (2004), J. Food Sci. Nutr., 9, 283-288.
[Ken 2003b] Ken, C.F.; Lin, C.T.; Shaw, J.F.; Wu, J.L. Characterization of fish Cu/Zn-superoxide dismutase and its protection from oxidative stress (2003), Mar. Biotechnol., 5, 167-173.
[Sivaprakasam 2004] Sivaprakasam, G.; Singh, D.; Dhillon, S.; Malhotra, S.P.; Ahlawat, T.R.; Singh, R. Purification and characterization of superoxide dismutase from guava (Psidium guajava L.) (2004), Physiol. Mol. Biol. Plants, 10, 59-64.
[Sheng 2004] Sheng, L.; Zheng, X.; Tong, H.; Liu, S.; Du, J.; Liu, Q. Purification and characterization of cytosolic isoenzyme III of Cu,Zn-superoxide dismutase from tobacco leaves (2004), Plant Sci., 167, 1235-1241.
[Tolfo Bittencourt 2004] Tolfo Bittencourt, S.E.; Amaral de Castro, L.; Estrazulas Farias, S.; Nair Bao, S.; Schrank, A.; Henning Vainstein, M. Purification and ultrastructural localization of a copper-zinc superoxide dismutase (CuZnSOD) from the entomopathogenic and acaricide fungus Metarhizium anisopliae (2004), Res. Microbiol., 155, 681-687.
[He 2007] He, Y.Z.; Fan, K.Q.; Jia, C.J.; Wang, Z.J.; Pan, W.B.; Huang, L.; Yang, K.Q.; Dong, Z.Y. Characterization of a hyperthermostable Fe-superoxide dismutase from hot spring (2007), Appl. Microbiol. Biotechnol., 75, 367-376.
[Michel 2005] Michel, E.; Nauser, T.; Sutter, B.; Bounds, P.L.; Koppenol, W.H. Kinetics properties of Cu,Zn-superoxide dismutase as a function of metal content (2005), Arch. Biochem. Biophys., 439, 234-240.
[Miller 2005] Miller, A.F.; Sorkin, D.L.; Padmakumar, K. Anion binding properties of reduced and oxidized iron-containing superoxide dismutase reveal no requirement for tyrosine 34 (2005), Biochemistry, 44, 5969-5981.
[Brioukhanov 2006] Brioukhanov, A.L.; Nesatyy, V.J.; Netrusov, A.I. Purification and characterization of Fe-containing superoxide dismutase from Methanobrevibacter arboriphilus strain AZ (2006), Biochemistry (Moscow), 71, 441-447.
[Castellano 2006] Castellano, I.; Di Maro, A.; Ruocco, M.R.; Chambery, A.; Parente, A.; Di Martino, M.T.; Parlato, G.; Masullo, M.; De Vendittis, E. Psychrophilic superoxide dismutase from Pseudoalteromonas haloplanktis: biochemical characterization and identification of a highly reactive cysteine residue (2006), Biochimie, 88, 1377-1389.
[Ekanayake 2006] Ekanayake, P.M.; Kang, H.; De Zyosa, M.; Jee, Y.; Lee, Y.; Lee, J. Molecular cloning and characterization of Mn-superoxide dismutase from disk abalone (Haliotis discus discus) (2006), Comp. Biochem. Physiol. B, 145B, 318-324.
[Wang 2005a] Wang, Z.; He, Z.; Li, S.; Yuan, Q. Purification and partial characterization of Cu,Zn containing superoxide dismutase from entomogenous fungal species Cordyceps militaris (2005), Enzyme Microb. Technol., 36, 862-869.
[Chockalingam 2006] Chockalingam, K.; Luba, J.; Nick, H.S.; Silverman, D.N.; Zhao, H. Engineering and characterization of human manganese superoxide dismutase mutants with high activity and low product inhibition (2006), FEBS J., 273, 4853-4861.
[Goldstein 2006] Goldstein, S.; Fridovich, I.; Czapski, G. Kinetic properties of Cu,Zn-superoxide dismutase as a function of metal content-order restored (2006), Free Radic. Biol. Med., 41, 937-941.
[Ikebuchi 2006] Ikebuchi, M.; Takeuchi, K.; Yamane, T.; Ogikubo, O.; Maeda, T.; Kimura, H.; Ohkubo, I. Primary structure and properties of Mn-superoxide dismutase from scallop adductor muscle (2006), Int. J. Biochem. Cell Biol., 38, 521-532.
[Wang 2005b] Wang, Z.; He, Z.; Shen, Q.; Gu, Y.; Li, S.; Yuan, Q. Purification and partial characterization of recombinant Cu, Zn containing superoxide dismutase of Cordyceps militaris in E.coli (2005), J. Chromatogr. B, 826, 114-121.
[Ren 2006] Ren, X.; Tu, C.; Bhatt, D.; Perry, J.J.; Tainer, J.A.; Cabelli, D.E.; Silverman, D.N. Kinetic and structural characterization of human manganese superoxide dismutase containing 3-fluorotyrosines (2006), J. Mol. Struct., 790, 168-173.
[Gogliettino 2004] Gogliettino, M.A.; Tanfani, F.; Scire, A.; Ursby, T.; Adinolfi, B.S.; Cacciamani, T.; De Vendittis, E. The role of Tyr41 and His155 in the functional properties of superoxide dismutase from the archaeon Sulfolobus solfataricus (2004), Biochemistry, 43, 2199-2208.
[Yamano 1999a] Yamano, S.; Maruyama, T. An azide-insensitive superoxide dismutase from a hyperthermophilic archaeon, Sulfolobus solfataricus (1999), J. Biochem., 125, 186-193.
[Knapp 1999] Knapp, S.; Kardinahl, S.; Hellgren, N.; Tibbelin, G.; Schäfer, G.; Ladenstein, R. Refined crystal structure of a superoxide dismutase from the hyperthermophilic archaeon Sulfolobus acidocaldarius at 2.2 A resolution. (1999), J. Mol. Biol., 285, 689-702.
[Deitrich 2007] Deitrich, C.L.; Raab, A.; Pioselli, B.; Thomas-Oates, J.E.; Feldmann, J. Chemical preparation of an isotopically enriched superoxide dismutase and its characterization as a standard for species-specific isotope dilution analysis (2007), Anal. Chem., 79, 8381-8390.
[Raimondi 2008] Raimondi, S.; Uccelletti, D.; Matteuzzi, D.; Pagnoni, U.M.; Rossi, M.; Palleschi, C. Characterization of the superoxide dismutase SOD1 gene of Kluyveromyces marxianus L3 and improved production of SOD activity (2008), Appl. Microbiol. Biotechnol., 77, 1269-1277.
[Krumova 2008] Krumova, E.; Dolashki, A.; Pashova, S.; Dolashka-Angelova, P.; Stevanovic, S.; Hristova, R.; Stefanova, L.; Voelter, W.; Angelova, M. Unusual location and characterization of Cu/Zn-containing superoxide dismutase from filamentous fungus Humicola lutea (2008), Arch. Microbiol., 189, 121-130.
[Zheng 2007] Zheng, J.; Domsic, J.F.; Cabelli, D.; McKenna, R.; Silverman, D.N. Structural and kinetic study of differences between human and Escherichia coli manganese superoxide dismutases (2007), Biochemistry, 46, 14830-14837.
[Abreu 2008] Abreu, I.A.; Hearn, A.; An, H.; Nick, H.S.; Silverman, D.N.; Cabelli, D.E. The kinetic mechanism of manganese-containing superoxide dismutase from Deinococcus radiodurans: a specialized enzyme for the elimination of high superoxide concentrations (2008), Biochemistry, 47, 2350-2356.
[Shijin 2007] Shijin, E.; Guo, F.; Liu, S.; Chen, J.; Wang, Y.; Li, D. Purification, characterization, and molecular cloning of a thermostable superoxide dismutase from Thermoascus aurantiacus (2007), Biosci. Biotechnol. Biochem., 71, 1090-1093.
[Donate 2008] Donate, F.; Juarez, J.C.; Burnett, M.E.; Manuia, M.M.; Guan, X.; Shaw, D.E.; Smith, E.L.; Timucin, C.; Braunstein, M.J.; Batuman, O.A.; Mazar, A.P. Identification of biomarkers for the antiangiogenic and antitumour activity of the superoxide dismutase 1 (SOD1) inhibitor tetrathiomolybdate (ATN-224) (2008), Br. J. Cancer, 98, 776-783.
[Broeyer 2008] Broeyer, F.J.; van Aken, B.E.; Suzuki, J.; Kemme, M.J.; Schoemaker, H.C.; Cohen, A.F.; Mizushima, Y.; Burggraaf, J. The pharmacokinetics and effects of a long-acting preparation of superoxide dismutase (PC-SOD) in man (2008), Br. J. Clin. Pharmacol., 65, 22-29.
[Wang 2007] Wang, Y.; Wang, H.; Yang, C.H.; Wang, Q.; Mei, R. Two distinct manganese-containing superoxide dismutase genes in Bacillus cereus: their physiological characterizations and roles in surviving in wheat rhizosphere (2007), FEMS Microbiol. Lett., 272, 206-213.
[Lai 2008] Lai, L.S.; Chang, P.C.; Chang, C.T. Isolation and characterization of superoxide dismutase from wheat seedlings (2008), J. Agric. Food Chem., 56, 8121-8129.
[Kawakami 2007] Kawakami, E.; Hirano, T.; Hori, T.; Tsutsui, T. Testicular superoxide dismutase activity, heat shock protein 70 concentration and blood plasma inhibin-alpha concentration of dogs with a Sertoli cell tumor in a unilateral cryptorchid testis (2007), J. Vet. Med. Sci., 69, 1259-1262.
[Lima 2007] Lima, O.C.; Larcher, G.; Vandeputte, P.; Lebouil, A.; Chabasse, D.; Simoneau, P.; Bouchara, J.P. Molecular cloning and biochemical characterization of a Cu,Zn-superoxide dismutase from Scedosporium apiospermum (2007), Microbes Infect., 9, 558-565.
[Seo 2007] Seo, S.N.; Lee, J.H.; Kim, Y.M. Characterization of an iron- and manganese-containing superoxide dismutase from Methylobacillus sp. strain SK1 DSM 8269 (2007), Mol. Cells, 23, 370-378.
[Dolashki 2008] Dolashki, A.; Abrashev, R.; Stevanovic, S.; Stefanova, L.; Ali, S.A.; Velkova, L.; Hristova, R.; Angelova, M.; Voelter, W.; Devreese, B.; Van Beeumen, J.; Dolashka-Angelova, P. Biochemical properties of Cu/Zn-superoxide dismutase from fungal strain Aspergillus niger 26 (2008), Spectrochim. Acta A. Mol. Biomol. Spectrosc., 71, 975-983.
[Zhan 2009] Zhan, Z.J.; Zhou, Z.G.; Shan, W.G. Preparation and characterization of Cu,Zn-superoxide dismutase covalently modified by polyunsaturated fatty acids (2009), Biochemistry (Moscow), 74, 1266-1269.
[Park 2009] Park, H.; Ahn, I.Y.; Lee, J.K.; Shin, S.C.; Lee, J.; Choy, E.J. Molecular cloning, characterization, and the response of manganese superoxide dismutase from the Antarctic bivalve Laternula elliptica to PCB exposure (2009), Fish Shellfish Immunol., 27, 522-528.
[Nedeva 2009] Nedeva, T.; Dolashka-Angelova, P.; Moshtanska, V.; Voelter, W.; Petrova, V.; Kujumdzieva, A. Purification and partial characterization of Cu/Zn superoxide dismutase from Kluyveromyces marxianus yeast (2009), J. Chromatogr. B, 877, 3529-3536.
[Ghosh 2009] Ghosh, K.; Tyagi, N.; Kumar, P.; Singh, U.P.; Goel, N. Stabilization of Mn(II) and Mn(III) in mononuclear complexes derived from tridentate ligands with N(2)O donors: Synthesis, crystal structure, superoxide dismutase activity and DNA interaction studies (2009), J. Inorg. Biochem., 104, 9-18.
[Song 2009] Song, N.N.; Zheng, Y.; E, S.J.; Li, D.C. Cloning, expression, and characterization of thermostable manganese superoxide dismutase from Thermoascus aurantiacus var. levisporus (2009), J. Microbiol., 47, 123-130.
[Mateo 2008] Mateo, H.; Marin, C.; Perez-Cordon, G.; Sanchez-Moreno, M. Purification and biochemical characterization of four iron superoxide dismutases in Trypanosoma cruzi (2008), Mem. Inst. Oswaldo Cruz, 103, 271-276.
[Guo 2008] Guo, F.X.; Shi-Jin, E.; Liu, S.A.; Chen, J.; Li, D.C. Purification and characterization of a thermostable MnSOD from the thermophilic fungus Chaetomium thermophilum (2008), Mycologia, 100, 375-380.
[Kochhar 2008] Kochhar, S.; Kochhar, V.K. Identification and characterization of a super-stable Cu-Zn SOD from leaves of turmeric (Curcuma longa L.) (2008), Planta, 228, 307-318.
[Wakadkar 2010] Wakadkar, S.; Zhang, L.Q.; Li, D.C.; Haikarainen, T.; Dhavala, P.; Papageorgiou, A.C. Expression, purification and crystallization of Chaetomium thermophilum Cu,Zn superoxide dismutase (2010), Acta Crystallogr. Sect. F, 66, 1089-1092.
[Li 2010a] Li, H.Y.; Zhao, Y.; Cao, Y.; Wang, W.N.; Zhao, D.Q. Purification and characterization of a superoxide dismutase from Panax ginseng (2010), Biomed. Chromatogr., 24, 1203-1207.
[Zhang 2011] Zhang, L.Q.; Guo, F.X.; Xian, H.Q.; Wang, X.J.; Li, A.N.; Li, D.C. Expression of a novel thermostable Cu, Zn-superoxide dismutase from Chaetomium thermophilum in Pichia pastoris and its antioxidant properties (2011), Biotechnol. Lett., 33, 1127-1132.
[Wawrzykowski 2011] Wawrzykowski, J.; Kankofer, M. Changes in activity during storage and characteristics of superoxide dismutase from hen eggs (Gallus gallus domesticus) (2011), Eur. Food Res. Technol., 232, 479-484.
[Liu 2011] Liu, J.; Yin, M.; Zhu, H.; Lu, J.; Cui, Z. Purification and characterization of a hyperthermostable Mn-superoxide dismutase from Thermus thermophilus HB27 (2011), Extremophiles, 15, 221-226.
[Nakamura 2011] Nakamura, T.; Torikai, K.; Uegaki, K.; Morita, J.; Machida, K.; Suzuki, A.; Kawata, Y. Crystal structure of the cambialistic superoxide dismutase from Aeropyrum pernix K1 - insights into the enzyme mechanism and stability (2011), FEBS J., 278, 598-609.
[Inarrea 2011] Inarrea, P.; Casanova, A.; Alava, M.A.; Iturralde, M.; Cadenas, E. Melatonin and steroid hormones activate intermembrane Cu,Zn-superoxide dismutase by means of mitochondrial cytochrome P450 (2011), Free Radic. Biol. Med., 50, 1575-1581.
[Barnese 2010] Barnese, K.; Sheng, Y.; Stich, T.A.; Gralla, E.B.; Britt, R.D.; Cabelli, D.E.; Valentine, J.S. Investigation of the highly active manganese superoxide dismutase from Saccharomyces cerevisiae (2010), J. Am. Chem. Soc., 132, 12525-12527.
[Isarankura-Na-Ayudhya 2010] Isarankura-Na-Ayudhya, C.; Yainoy, S.; Tantimongcolwat, T.; Buelow, L.; Prachayasittikul, V. Engineering of a novel chimera of superoxide dismutase and Vitreoscilla hemoglobin for rapid detoxification of reactive oxygen species (2010), J. Biosci. Bioeng., 110, 633-637.
[Slutskaya 2012] Slutskaya, E.S.; Bezsudnova, E.Y.; Mardanov, A.V.; Safenkova, I.V.; Kleimenov, S.Y.; Chebotareva, N.A.; Gumerov, V.M.; Ravin, N.V.; Skryabin, K.G.; Popov, V.O. Iron-dependent superoxide dismutase from novel thermoacidophilic crenarchaeon Acidilobus saccharovorans: from gene to active enzyme (2012), Biochemistry (Moscow), 77, 1368-1376.
[Madanala 2011] Madanala, R.; Gupta, V.; Deeba, F.; Upadhyay, S.K.; Pandey, V.; Singh, P.K.; Tuli, R. A highly stable Cu/Zn superoxide dismutase from Withania somnifera plant: gene cloning, expression and characterization of the recombinant protein (2011), Biotechnol. Lett., 33, 2057-2063.
[Nonaka 2014] Nonaka, K.; Yoon, K.S.; Ogo, S. Biochemical characterization of psychrophilic Mn-superoxide dismutase from newly isolated Exiguobacterium sp. OS-77 (2014), Extremophiles, 18, 363-373.
[Asthir 2011] Asthir, B.; Koundal, A.; Bains, N.S. Kinetic properties of cell wall bound superoxide dismutase in leaves of wheat (Triticum aestivum L.) following stripe rust (Puccinia striiformis) infection (2011), Indian J. Biochem. Biophys., 48, 341-345.
[Areekit 2011] Areekit, S.; Kanjanavas, P.; Khawsak, P.; Pakpitchareon, A.; Potivejkul, K.; Chansiri, G.; Chansiri, K. Cloning, expression, and characterization of thermotolerant manganese superoxide dismutase from Bacillus sp. MHS47 (2011), Int. J. Mol. Sci., 12, 844-856.
[Amo 2003] Amo, T.; Atomi, H.; Imanaka, T. Biochemical properties and regulated gene expression of the superoxide dismutase from the facultatively aerobic hyperthermophile Pyrobaculum calidifontis (2003), J. Bacteriol., 185, 6340-6347.
[Yamano 1999b] Yamano, S.; Sako, Y.; Nomura, N.; Maruyama, T. A cambialistic SOD in a strictly aerobic hyperthermophilic archaeon, Aeropyrum pernix (1999), J. Biochem., 126, 218-225.
[Nam 2011] Nam, J.S.; Yoon, J.H.; Lee, H.I.; Kim, S.W.; Ro, Y.T. Molecular cloning, purification, and characterization of a superoxide dismutase from a fast-growing Mycobacterium sp. strain JC1 DSM 3803 (2011), J. Microbiol., 49, 399-406.
[Gao 2012] Gao, X.; He, C.; Liu, H.; Li, H.; Zhu, D.; Cai, S.; Xia, Y.; Wang, Y.; Yu, Z. Intracellular Cu/Zn superoxide dismutase (Cu/Zn-SOD) from hard clam Meretrix meretrix: its cDNA cloning, mRNA expression and enzyme activity (2012), Mol. Biol. Rep., 39, 10713-10722.
[Dhar 2013] Dhar, M.S.; Gupta, V.; Virdi, J.S. Detection, distribution and characterization of novel superoxide dismutases from Yersinia enterocolitica Biovar 1A (2013), PLoS ONE, 8, e63919.
[Niyomploy 2013] Niyomploy, P.; Boonsombat, R.; Karnchanatat, A.; Sangvanich, P. A superoxide dismutase purified from the roots from Stemona tuberosa (2013), Prep. Biochem. Biotechnol., 12, 663-679.
[Zhu 2013] Zhu, Y.; Wang, G.; Ni, H.; Xiao, A.; Cai, H. Cloning and characterization of a new manganese superoxide dismutase from deep-sea thermophile Geobacillus sp. EPT3 (2013), World J. Microbiol. Biotechnol., 30, 1347-1357.
[Chao 2013] Chao, O.Y.; Gao, S.; Cai, F.; Chung, T.W.; Wang, S.H.; Chen, F. Cloning, expression, and purification of a Cu/Zn superoxide dismutase from Jatropha curcas (2013), Z. Naturforsch. C, 68, 60-69.
[Oeztuerk 1999] Oeztuerk, R.; Bozkaya, L.; Atav, E.; Saglam, N.; Tarhan, L. Purification and characterization of superoxide dismutase from Phanerochaete chrysosporium (1999), Enzyme Microb. Technol., 25, 392-399 .
[Rojas-Contreras 2015] Rojas-Contreras, J.A.; de la Rosa, A.P.; De Leon-Rodriguez, A. Expression and characterization of a recombinant psychrophilic Cu/Zn superoxide dismutase from Deschampsia antarctica E. Desv. [Poaceae] (2015), Appl. Biochem. Biotechnol., 175, 3287-3296 .
[Smolik 2014] Smolik, A.C.; Bengez-Pudja, L.; Cheng, I.; Mascotti, D.P. Characterization of E. coli manganese superoxide dismutase binding to RNA and DNA (2014), Biochim. Biophys. Acta, 1844, 2251-2256 .
[Ben Khaled 2014] Ben Khaled, H.; Ktari, N.; Siala, R.; Hmidet, N.; Bayoudh, A.; Nasri, M.; Ghorbel, S. A heat-stable Cu/Zn superoxide dismutase from the viscera of sardinelle (Sardinella aurita) purification and biochemical characterization (2014), Biologia (Poland), 69, 1770-1776 .
[Li 2017] Li, M.; Guo, S.; Li, X.; Wang, Q.; Zhu, L.; Yin, C.; Wang, W. Engineering a highly thermostable and stress tolerant superoxide dismutase by N-terminal modification and metal incorporation (2017), Biotechnol. Bioprocess Eng., 22, 725-733 .
[Abrashev 2016] Abrashev, R.; Feller, G.; Kostadinova, N.; Krumova, E.; Alexieva, Z.; Gerginova, M.; Spasova, B.; Miteva-Staleva, J.; Vassilev, S.; Angelova, M. Production, purification, and characterization of a novel cold-active superoxide dismutase from the Antarctic strain Aspergillus glaucus 363 (2016), Fungal Biol., 120, 679-689 .
[Zeinali 2017] Zeinali, F.; Homaei, A.; Kamrani, E. Identification and kinetic characterization of a novel superoxide dismutase from Avicennia marina an antioxidant enzyme with unique features (2017), Int. J. Biol. Macromol., 105, 1556-1562 .
[Zeinali 2015] Zeinali, F.; Homaei, A.; Kamrani, E. Sources of marine superoxide dismutases characteristics and applications (2015), Int. J. Biol. Macromol., 79, 627-637 .
[Yang 2015] Yang, E.; Yi, S.; Bai, F.; Niu, D.; Zhong, J.; Wu, Q.; Chen, S.; Zhou, R.; Wang, F. Cloning, characterization and expression pattern analysis of a cytosolic copper/zinc superoxide dismutase (SaCSD1) in a highly salt tolerant mangrove (Sonneratia alba) (2015), Int. J. Mol. Sci., 17, E4 .
[Kan 2017] Kan, G.; Wen, H.; Wang, X.; Zhou, T.; Shi, C. Cloning and characterization of iron-superoxide dismutase in Antarctic yeast strain Rhodotorula mucilaginosa AN5 (2017), J. Basic Microbiol., 57, 680-690 .
[Zeng 2015] Zeng, X.; Cheng, N.; Zheng, X.; Diao, Y.; Fang, G.; Jin, S.; Zhou, F.; Hu, Z. Molecular cloning and characterization of two manganese superoxide dismutases from Miscanthus x giganteus (2015), Plant Cell Rep., 34, 2137-2149 .
[Niyomploy 2014] Niyomploy, P.; Boonsombat, R.; Karnchanatat, A.; Sangvanich, P. A superoxide dismutase purified from the roots from Stemona tuberosa (2014), Prep. Biochem. Biotechnol., 44, 663-679 .
[Kumar 2014] Kumar, A.; Kaachra, A.; Bhardwaj, S.; Kumar, S. Copper, zinc superoxide dismutase of Curcuma aromatica is a kinetically stable protein (2014), Process Biochem., 49, 1288-1296 .
[Kumar 2016] Kumar, A.; Sharma, M.; Bhardwaj, P.; Vats, S.; Singh, D.; Kumar, S. Copper, zinc superoxide dismutase from Caragana jubata a thermostable enzyme that functions under a broad pH and temperature window (2016), Process Biochem., 51, 1434-1444 .
[Zhu 2014] Zhu, Y.; Wang, G.; Ni, H.; Xiao, A.; Cai, H. Cloning and characterization of a new manganese superoxide dismutase from deep-sea thermophile Geobacillus sp. EPT3 (2014), World J. Microbiol. Biotechnol., 30, 1347-1357 .